Signaling pathway network by which PF resists H2O2-induced oxidative stress in melanocytes
Paeoniflorin Resists H2O2-Induced Oxidative Stress in Melanocytes by JNK/Nrf2/HO-1 Pathway. Jinping Yuan, et al. Front Pharmacol. 2020;11:536. PMC7198857, F7

The signaling pathway network by which PF resists H2O2-induced oxidative stress in melanocytes. PF may depended on the JNK/Nrf2/HO-1 pathway to reduce oxidative damage which was reflected in suppressing reactive oxygen species (ROS) accumulation and enhancing the productions of superoxide dismutase (SOD) and antioxidant enzymes catalase (CAT), therefore, PF inhibited cell apoptosis and promoted cell proliferation., Moreover, PF promoted dendrite extension probably by inhibiting the actin polymerization in stressed cells. In addition, JNK increased the Nrf2 expression in PF-pretreated PIG1, but inhibited the expression of Nrf2 in PF-pretreated PIG3V under oxidative stress. Pathway Builder Tool 2.0 was used to draw this picture.

Automatic matches of the figure's words to Homo sapiens gene names (unchecked): PLGLB1, PIGL, MAPK8, MAPK9, MAPK10, HMOX1, SOD2, SOD1, SOD3, CAT, ACTA1, ACTA2, ACTG1, ACTB, ACTC1, ACTG2
